AMP biosynthesis via salvage pathway in Bacillus thuringiensis (strain Al Hakam)

Class: Purine metabolism

Sub-pathway: AMP from ADP
Step 1 of 1: Adenylate kinase, gene adk (BALH_0129), UniProt A0R8K1, EC 2.7.4.3
  AMP + ATP = 2 ADP [RHEA:12973]
  Location: Cytoplasm
  Function: Catalyzes the reversible transfer of the terminal phosphate group between ATP and AMP. Plays an important role in cellular energy homeostasis and in adenine nucleotide metabolism.
  Evidence for the pathway: by sequence model

Sub-pathway: AMP from adenine
Step 1 of 1: Adenine phosphoribosyltransferase, gene apt (BALH_3989), UniProt A0RJ16, EC 2.4.2.7
  AMP + diphosphate = 5-phospho-alpha-D-ribose 1-diphosphate + adenine [RHEA:16609]
  Location: Cytoplasm
  Function: Catalyzes a salvage reaction resulting in the formation of AMP, that is energically less costly than de novo synthesis.
  Evidence for the pathway: by sequence model
